(13R)-S-cysteinylglycyl-(14S)-hydroxy-(4Z,7Z,9E,11E,16Z,19Z)-docosahexaenoate + H2O = (13R)-S-cysteinyl-(14S)-hydroxy-(4Z,7Z,9E,11E,16Z,19Z)-docosahexaenoate + glycine
Rhea reaction RHEA:53540

Left side:
- (13R)-S-cysteinylglycyl-(14S)-hydroxy-(4Z,7Z,9E,11E,16Z,19Z)-docosahexaenoate [(13R)-glycinylcystein-S-yl-(14S )-hydroxy-(4Z,7Z,9E,11E,16 Z,19Z )-docosahexaenoate(1−)]: CHEBI:137408; formula C27H39N2O6S, charge -1; SMILES CC/C=C\C/C=C\C[C@H](O)[C@@H](/C=C/C=C/C=C\C/C=C\CCC(=O)[O-])SC[C@H]([NH3+])C(=O)NCC(=O)[O-]
- H2O [water]: CHEBI:15377; formula H2O, charge 0; SMILES O
Right side:
- (13R)-S-cysteinyl-(14S)-hydroxy-(4Z,7Z,9E,11E,16Z,19Z)-docosahexaenoate [(13R)-S-cysteinyl-(14S )-hydroxy-(4Z,7Z,9E,11E,16 Z,19Z )-docosahexaenoate(1−)]: CHEBI:137410; formula C25H36NO5S, charge -1; SMILES CC/C=C\C/C=C\C[C@H](O)[C@@H](/C=C/C=C/C=C\C/C=C\CCC(=O)[O-])SC[C@H]([NH3+])C(=O)[O-]
- glycine [glycine zwitterion]: CHEBI:57305; formula C2H5NO2, charge 0; SMILES [NH3+]CC(=O)[O-]
Reaction SMILES (left to right): CC/C=C\C/C=C\C[C@H](O)[C@@H](/C=C/C=C/C=C\C/C=C\CCC(=O)[O-])SC[C@H]([NH3+])C(=O)NCC(=O)[O-].[H]O[H]>>CC/C=C\C/C=C\C[C@H](O)[C@@H](/C=C/C=C/C=C\C/C=C\CCC(=O)[O-])SC[C@H]([NH3+])C(=O)[O-].[NH3+]CC(=O)[O-]
Status: approved, chemically balanced.
Cross-references: Reactome R-HSA-9026771.4

Literature: PMID:27791009
